ADCY3 (Homo sapiens): relations recorded in Comparative Toxicogenomics Database
Gene-to-gene relations here were derived automatically, often by joining two papers through a shared chemical. They need not mean that one gene acts on the other.

ADCY3 has its expression controlled by EGF [PMID 24758408]; INS [PMID 28628672]; PIK3CA [PMID 20453058].
ADCY3 is affected by (-)-demecolcine [PMID 23649840]; 17beta-estradiol [PMID 24758408, 31614463, 32145629]; 2-methylcholine [PMID 21179406]; 3-isobutyl-1-methyl-7H-xanthine [PMID 28628672]; Aflatoxin B2 alpha [PMID 30157460]; Arsenic [PMID 25304211]; Copper [PMID 24690739, 30911355]; FR900359 [PMID 37730182]; N(alpha)-methyl-L-tryptophan [PMID 31054353]; acrolein [PMID 32699268]; aflatoxin B1 [PMID 30157460]; alpha-pinene [PMID 32699268]; aristolochic acid A [PMID 33212167]; benzo[a]pyrene [PMID 27901495, 32234424]; benzo[e]pyrene [PMID 30157460]; beta-naphthoflavone [PMID 32858204]; bis(2-chloroethyl) sulfide [PMID 25102026]; bisphenol A [PMID 28628672, 31601247]; butanal [PMID 26079696]; chelator [PMID 30911355]; cisplatin [PMID 27392435]; cobalt dichloride [PMID 19320972, 19376846]; crocidolite asbestos [PMID 17331233]; dexamethasone [PMID 28628672]; disulfiram [PMID 24690739].
ADCY3 is affected by formaldehyde [PMID 23649840]; hydrogen peroxide [PMID 12414654]; indometacin [PMID 28628672]; leflunomide [PMID 28988120]; menadione [PMID 12414654, 20044591]; methapyrilene [PMID 30157460]; methotrexate [PMID 24449571]; ozone [PMID 32699268]; ribonucleotide; tert-butyl hydroperoxide [PMID 12414654]; valproic acid [PMID 25979313, 29154799]; volatile organic compound [PMID 32699268].